5-(4-(3-(4-cyclohexyl-2-propylphenoxy)propoxy)phenyl)-1,3-oxazolidine-2,4-dione
Homo sapiens, Comparative Toxicogenomics Database, MeSH C502236

Interactions in context:
- CYP2C19 protein results in increased hydroxylation of 5-(4-(3-(4-cyclohexyl-2-propylphenoxy)propoxy)phenyl)-1,3-oxazolidine-2,4-dione (PMID 15708677)
- CYP2C8 protein results in increased hydroxylation of 5-(4-(3-(4-cyclohexyl-2-propylphenoxy)propoxy)phenyl)-1,3-oxazolidine-2,4-dione (PMID 15708677)
- CYP3A4 protein affects the metabolism of 5-(4-(3-(4-cyclohexyl-2-propylphenoxy)propoxy)phenyl)-1,3-oxazolidine-2,4-dione (PMID 15708677)
